Gm4924 (MGI:MGI:3643133)
GO-CAM causal activity model. Organism: Mus musculus.

Annotated activities:
- Gm4924 acts causally upstream of or within negative regulation of transcription by RNA polymerase II [direct assay: PMID 16904636]
- Gm4924 has protein binding [physical interaction: PMID 16904636]
Other statements:
- Gm4924 (located in cytoplasm) [direct assay: PMID 16904636]
- Gm4924 (located in not nucleus) [direct assay: PMID 16904636]